# hsa-miR-6507-3p

Organism: Homo sapiens
Source: miRTarBase
Content: experimentally tested microRNA to target interactions; genes are those of the organism named

Repressed targets with strong evidence (1):
- MAPT (microtubule associated protein tau): Microarray, qRT-PCR, Western blotting (site GACCUGGGACUUUAGGGCUAACCAGUUCUC); PMID 31496800

Weak evidence from HITS-CLIP, PMID 19536157 (3):
SNU13 B4GALNT3 TRIP11

Weak evidence from HITS-CLIP, PMID 23313552 (2):
- CIAO1 (cytosolic iron-sulfur assembly component 1)
- MBTD1 (mbt domain containing 1)

Weak evidence from HITS-CLIP, PMID 23824327 (37):
- DTX3L (deltex E3 ubiquitin ligase 3L)
- NEBL (nebulette)
- CCDC127 (coiled-coil domain containing 127)
- RASGEF1B (RasGEF domain family member 1B)
- RANBP2 (RAN binding protein 2)
- PALM2AKAP2 (PALM2 and AKAP2 fusion)
- GATD3 (glutamine amidotransferase class 1 domain containing 3)
- FZD8 (frizzled class receptor 8)
- SLC6A4 (solute carrier family 6 member 4)
- LINC00598 (long independently transcribed non-coding RNA 598)
- NEK1 (NIMA related kinase 1)
- TASOR (transcription activation suppressor)
- MMAB (metabolism of cobalamin associated B)
- GUF1 (GTP binding elongation factor GUF1)
- MLF2 (myeloid leukemia factor 2)
- DUSP4 (dual specificity phosphatase 4)
- ANO7 (anoctamin 7)
- SEMA6A (semaphorin 6A)
- B3GNT7 (UDP-GlcNAc:betaGal beta-1,3-N-acetylglucosaminyltransferase 7)
- CFAP251 (cilia and flagella associated protein 251)
- TLCD2 (TLC domain containing 2)
- NLN (neurolysin)
- SMOC1 (SPARC related modular calcium binding 1)
- ASB8 (ankyrin repeat and SOCS box containing 8)
- DPH3 (diphthamide biosynthesis 3)
- SPAG16 (sperm associated antigen 16)
- SLC10A7 (solute carrier family 10 member 7)
- KCTD11 (potassium channel tetramerization domain containing 11)
- SKI (SKI proto-oncogene)
- PGK1 (phosphoglycerate kinase 1)
- RBL1 (RB transcriptional corepressor like 1)
- MED14 (mediator complex subunit 14)
- TM4SF20 (transmembrane 4 L six family member 20)
- PNO1 (partner of NOB1 homolog)
- ODAPH (odontogenesis associated phosphoprotein)
- SENP8 (SUMO peptidase family member, NEDD8 specific)
- PIK3C2B (phosphatidylinositol-4-phosphate 3-kinase catalytic subunit type 2 beta)

Weak evidence from PAR-CLIP, PMID 20371350 (7):
TAF7, YOD1, CDCA8, DCAF8, PTMA, DYNLL2, MYLIP

Weak evidence from PAR-CLIP, PMID 21572407 (7):
ENC1, FEM1B, GTF2B, HSPA1B, RAB10, RAB34, WIPI2

Weak evidence from PAR-CLIP, PMID 22012620 (9):
CENPA MAD2L1 MCMBP NUFIP2 RAB41 RRP8 SPTLC2 UCHL3 ZNF75D

Weak evidence from PAR-CLIP, PMID 22100165 (4):
NAXD, NSUN3, CREBBP, BAG2

Weak evidence from PAR-CLIP, PMID 22291592 (2):
LTB4R2, SEMA7A

Weak evidence from PAR-CLIP, PMID 23446348 (7):
F8A2, F8A3, KBTBD8, MCRIP2, SMUG1, ZNF207, ZNF701

Weak evidence from PAR-CLIP, PMID 23592263 (12):
- NFAT5 (nuclear factor of activated T cells 5)
- EFNA2 (ephrin A2)
- FOXQ1 (forkhead box Q1)
- KIAA1217 (KIAA1217)
- ACTB (actin beta)
- CRYZ (crystallin zeta)
- SPART (spartin)
- NGFR (nerve growth factor receptor)
- GMFB (glia maturation factor beta)
- TMC7 (transmembrane channel like 7)
- IL6ST (interleukin 6 cytokine family signal transducer)
- FAM107B (family with sequence similarity 107 member B)

Weak evidence from PAR-CLIP, PMID 23708386 (3):
CHST14 AREL1 MUC20

Weak evidence from PAR-CLIP, PMID 24398324 (3):
- BNIP2 (BCL2 interacting protein 2)
- GARIN1A (golgi associated RAB2 interactor 1A)
- MYC (MYC proto-oncogene, bHLH transcription factor)

Weak evidence from PAR-CLIP, PMID 26701625 (4):
APLP2, CDC25B, TMX2, ZSWIM4

Weak evidence from PAR-CLIP, PMID 27292025 (5):
CLASP1, FOXP1, NDNF, PROX1, SALL4
